utp15 (ZFIN:ZDB-GENE-030131-3831)
GO-CAM causal activity model. Organism: Danio rerio.

Annotated activities:
- utp15 acts causally upstream of or within positive regulation of angiogenesis [genetic interaction: PMID 21949834]